MNXR203859: reaction in the MetaNetX namespace

Reaction: (2E)-geranyl diphosphate + ATP = (2E)-geranyl triphosphate + ADP
Mass and charge balanced.

The same reaction in each source database:
- Rhea 84295: (2E)-geranyl diphosphate + ATP = (2E)-geranyl triphosphate + ADP
